Reaction: demethylphylloquinol (MNXM11334) + diphosphate (MNXM11) + CO2 (MNXM13) = H(+) (MNXM1) + 1,4-dihydroxy-2-naphthoate (MNXM552) + phytyl diphosphate (MNXM741281)
Mass and charge balanced.
Compounds:
- demethylphylloquinol (MNXM11334; chebi:87844), C30H46O2, charge 0, SMILES C/C(=C\CC1=CC(O)=C2C=CC=CC2=C1O)CCC[C@H](C)CCC[C@H](C)CCCC(C)C
- diphosphate (MNXM11; chebi:33019), HO7P2, charge -3, SMILES [H]OP(=O)([O-])OP(=O)([O-])[O-]
- CO2 (MNXM13; chebi:16526), CO2, charge 0, SMILES O=C=O
- H(+) (MNXM1; mnx:PROTON), H, charge 1, SMILES [H+]
- 1,4-dihydroxy-2-naphthoate (MNXM552; chebi:11173), C11H7O4, charge -1, SMILES O=C([O-])C1=C(O)C2=C(C=CC=C2)C(O)=C1
- phytyl diphosphate (MNXM741281; chebi:75434), C20H39O7P2, charge -3, SMILES C/C(=C\COP(=O)([O-])OP(=O)([O-])[O-])CCC[C@H](C)CCC[C@H](C)CCCC(C)C

The same reaction in each source database:
- ModelSEED: 2 H+ + 1-4-Dihydroxy-2-naphthoate + Phytyl diphosphate = CO2 + PPi + 3-phytyl-1,4-naphtoquinol
- ModelSEED: 1-4-Dihydroxy-2-naphthoate + Phytyl diphosphate = CO2 + PPi + 3-phytyl-1,4-naphtoquinol

Names: RXN-7568.c; RXN-7568.d
EC numbers: 2.5.1.-
Source identifiers: ModelSEED rxn24310, ModelSEED rxn24311
MetaNetX MNXR176961
